Organism: Homo sapiens
Location: Cell membrane; Nucleus; Cytoplasm
General function: Involved in nucleotide binding
Specific function: Might normally function as a repressor. EWS-fusion- proteins (EFPS) may play a role in the tumorigenic process. They may disturb gene expression by mimicking, or interfering with the normal function of CTD-POLII within the transcription initiation complex. They may also contribute to an aberrant activation of the fusion protein target genes
Domains: RRM_1 (PF00076), zf-RanBP (PF00641)

Associated metabolites:
Calcium

Gene Ontology:
Component: cell part; intracellular
Function: transition metal ion binding; zinc ion binding; ion binding; nucleic acid binding; nucleotide binding; binding; metal ion binding; cation binding

References:
PMID 15489334, PMID 10591208, PMID 18320585, PMID 15782174, PMID 17724745, PMID 9660765, PMID 1522903, PMID 8307570, PMID 8975699, PMID 11278906, PMID 7542907, PMID 9341188, PMID 8084618, PMID 9121764, PMID 10767297, PMID 17172842, PMID 18632687, PMID 15884099

Protein: RNA-binding protein EWS (gene EWSR1, UniProt Q01844, HMDBP07674, locus 22q12.2); also called EWS oncogene, Ewing sarcoma breakpoint region 1 protein